Organism: Homo sapiens

Regulation collected from pathway and interaction resources:
AR (Androgen receptor) regulates transcription of [this gene product] [HTRIdb; PMID 20610535]
Binding partners, no direction known: ADRM1 [DIP, HINT, HPRD, IntAct, Lit-BM-17, SPIKE; PMID 18497817, 20059542, 27396824, 24811749]; BCL2L11 [BioGRID, HuRI; PMID 21378313]; BTRC [HPRD, SPIKE; PMID 10983987, 16713569]; C1QA [HuRI, IntAct; PMID 21988832, 32296183]; HERC3 [HPRD, InnateDB, Lit-BM-17; PMID 18535780]; HSPA13 [BioGRID, HINT, HPRD, HuRI, IntAct, SPIKE; PMID 10675567, 35914814, 32296183, 16713569]; PRPF40A [HPRD, SPIKE; PMID 15231748, 16713569]; PSMD4 [HINT, HPRD, SPIKE; PMID 20059542, 30664872, 11827521, 16713569]; RAD23A [HINT, HuRI, IntAct; PMID 17098253, 32296183]; RNF11 [HPRD, IntAct, SPIKE; PMID 15231748, 32814053, 16713569]; RPN1 [HPRD, SPIKE; PMID 12200120, 16713569]; TMEM31 [HINT, HuRI; PMID 33961781]; UBA52 [HINT, HuRI; PMID 17687326]; UBB [HINT, HuRI; PMID 34356632]; UBC [BioGRID, HINT; PMID 28286874, 29526694, 37824531, 30982635, 31699778, 34356632, 36114200]; UBE3A [HINT, HPRD, Lit-BM-17; PMID 10983987, 29426014, 36827983]; UBQLN1 [HINT, HuRI, Lit-BM-17; PMID 16813565, 36423739, 36827983]; [this gene product] [BioGRID, HINT, HuRI, Lit-BM-17; PMID 37276246, 16813565, 27477512, 30982635]; UBQLN4 [HPRD, SPIKE; PMID 16713569]; VENTX [HuRI, IntAct; PMID 32296183]

Intercellular roles and location: intracellular, receptor

Target: UBQLN2
Identifier: Q9UHD9
Protein name: Ubiquilin-2